spata18 (ZFIN:ZDB-GENE-050522-306)
GO-CAM causal activity model. Organism: Danio rerio.

Annotated activities:
- spata18 acts causally upstream of or within response to steroid hormone [PMID 28265462]
- spata18 has no recorded molecular function [GO_REF:0000015]